Reaction: UDP-D-xylose + Glc-beta-Ser(53)-EGF-like domain of bovine factor IX(45-87) <-> UDP + Xyl-alpha(1-3)Glc-beta-Ser(53)-EGF-like domain of bovine factor IX(45-87) (SABIO-RK)
MetaNetX Reaction: MNXR116796
MetaCyc Reaction: RXN-11242

Bos taurus: UDP-D-xylose:beta-D-glucoside alpha-1,3-D-xylosyltransferase (EC 2.4.2.42). Source: Purification and substrate specificity of UDP-D-xylose:beta-D-glucoside alpha-1,3-D-xylosyltransferase involved in the biosynthesis of the Xyl alpha1-3Xyl alpha1-3Glc beta1-O-Ser on epidermal growth factor-like domains (PMID 17317689).
  Glc-beta-Ser(53)-EGF-like domain of bovine factor IX(45-87) + UDP-D-xylose => UDP + Xyl-alpha(1-3)Glc-beta-Ser(53)-EGF-like domain of bovine factor IX(45-87); tissue liver; activated by Mn2+; rate law Michaelis-Menten; pH 7.2, 37 °C; concentration(Mn2+) 0.02 M, concentration(UDP-D-xylose) 0.0013 M, Km(Glc-beta-Ser(53)-EGF-like domain of bovine factor IX(45-87)) 3.4e-05 M, concentration(Glc-beta-Ser(53)-EGF-like domain of bovine factor IX(45-87)) 1e-05 to 6e-05 M, Vmax 1.472e-10 mol s^-1 g^-1